Pathway figure: Computational-Based Drug Repurposing Method Targeting SARS-CoV-2 and its Neurological Manifestations Genes and Signaling Pathways
Paper: A Computational-Based Drug Repurposing Method Targeting SARS-CoV-2 and its Neurological Manifestations Genes and Signaling Pathways. Ali Sepehrinezhad, et al. Bioinform Biol Insights. 2021;15:11779322211026728. PMC8216348, F9
Text mining of the figure suggests these Homo sapiens genes: VEGFA, SELE, IL6, ADRB2, PTGS2, ABCC2, GLA

Caption: The gene-drug network and the schematic diagram of the possible effect of Polaprezinc on signaling pathways involved in SARS-CoV-2 and its neurological manifestation. (A) The relation between genes and their target drugs has been shown as a network. The size of each drug (orange diamond nodes) was adjusted based on its FDR significance level (biggest nodes indicate smallest FDR levels). (B) Based on drug repurposing and Reactome pathway analysis, 4 target genes, such as Fms related receptor tyrosine kinase 1 (FLT1), tumor necrosis factor (TNF), interleukin-6 (IL-6), and heme oxygenase 1 (HMOX1), as well as their mechanisms, were predicted by Polaprezinc in the context of COVID-19.
